Wnt pathway and BMP pathway in normal osteoblasts
Enhancing osteoporosis treatment: emerging roles of engineered exosomes in bone regeneration and repair. Hongtao Li, et al. J Transl Med. 2026;24(NA). PMC12924549, F1

The Wnt pathway and BMP pathway in normal osteoblasts. This diagram spotlights the key components and interactions within each pathway that contribute to osteoblast differentiation and bone formation. The Wnt pathway is depicted on the left, showing its role in promoting osteoblast proliferation and maturation, while the BMP pathway on the right emphasizes its influence on osteoblast differentiation and activity

Candidate Homo sapiens genes, from OCR of the figure and alias matching: ROR2, SMAD1, SMAD5, RAC1, RHOA, NLK, SMAD4, APC, CTNNB1
